CALCOCO1 (calcium binding and coiled-coil domain 1)
Homo sapiens, PhosphoSitePlus regulatory sites

Protein type: Nuclear receptor co-regulator
UniProt: Q9P1Z2

Modified sites with a known effect (1):
- K29 sumoylation: RTYIPNTkVECHYTL | domain SKICH | process: transcription, altered | note: differential regulation of LEF1 and ER transcription | PMID 18218142
